glutathione(in) = glutathione(out)
Rhea reaction RHEA:74819

Left side:
- glutathione [glutathionate(1−)] (inside): CHEBI:57925; formula C10H16N3O6S, charge -1; SMILES [NH3+][C@@H](CCC(=O)N[C@@H](CS)C(=O)NCC(=O)[O-])C(=O)[O-]
Right side:
- glutathione [glutathionate(1−)] (outside): CHEBI:57925; formula C10H16N3O6S, charge -1; SMILES [NH3+][C@@H](CCC(=O)N[C@@H](CS)C(=O)NCC(=O)[O-])C(=O)[O-]
Reaction SMILES (left to right): [NH3+][C@@H](CCC(=O)N[C@@H](CS)C(=O)NCC(=O)[O-])C(=O)[O-]>>[NH3+][C@@H](CCC(=O)N[C@@H](CS)C(=O)NCC(=O)[O-])C(=O)[O-]
Status: approved, transport across a membrane, chemically balanced.
Cross-references: Reactome R-HSA-1247915.3; Reactome R-HSA-1500817.2

Enzymes curated in Swiss-Prot (12 proteins, 7 organisms):
- Homo sapiens (Human): SLC25A40, Mitochondrial glutathione transporter SLC25A40 (Q8TBP6; curator inference; PMID:34707288); SLC25A39, Mitochondrial glutathione transporter SLC25A39 (Q9BZJ4; experimental; PMID:34707288, PMID:35513392)
- Mus musculus (Mouse): Slc25a40, Mitochondrial glutathione transporter SLC25A40 (Q8BGP6; by similarity); Slc25a39, Mitochondrial glutathione transporter SLC25A39 (Q9D8K8; experimental; PMID:34707288)
- Bos taurus (Bovine): SLC25A40, Mitochondrial glutathione transporter SLC25A40 (Q0VCH6; by similarity); SLC25A39, Mitochondrial glutathione transporter SLC25A39 (Q17QI7; by similarity)
- Danio rerio (Zebrafish) (Brachydanio rerio): slc25a40, Mitochondrial glutathione transporter SLC25A40 (Q6DHC3; by similarity); slc25a39, Mitochondrial glutathione transporter SLC25A39 (Q7SXW0; by similarity)
- Rattus norvegicus (Rat): Slc25a40, Mitochondrial glutathione transporter SLC25A40 (Q498U3; by similarity); Slc25a39, Mitochondrial glutathione transporter SLC25A39 (Q4V8K4; by similarity)
- Xenopus laevis (African clawed frog): slc25a40, Mitochondrial glutathione transporter SLC25A40 (Q6DFK2; by similarity)
- Xenopus tropicalis (Western clawed frog) (Silurana tropicalis): slc25a40, Mitochondrial glutathione transporter SLC25A40 (Q6P316; by similarity)

Literature: PMID:35513392, PMID:34707288
